carbetocin
Rattus norvegicus, Comparative Toxicogenomics Database, MeSH C020731

Effects on cell and tissue processes:
- [carbetocin results in decreased multicellular organismal response to stress] which results in increased maternal behavior (PMID 29630914)
- carbetocin results in decreased multicellular organismal response to stress (PMID 29630914)
- [carbetocin results in decreased multicellular organismal response to stress] which results in decreased expression of AVP mRNA, in Hippocampus (PMID 29630914)
- [carbetocin results in decreased multicellular organismal response to stress] which results in decreased expression of OXTR mRNA, in Hippocampus (PMID 29630914)
- [carbetocin results in decreased multicellular organismal response to stress] which results in increased expression of GRM5 protein, in Hippocampus (PMID 29630914)
- [carbetocin results in decreased multicellular organismal response to stress] which results in increased expression of NR3C2 mRNA, in Hippocampus (PMID 29630914)
- [carbetocin results in decreased multicellular organismal response to stress] which results in increased expression of OXT mRNA, in Hippocampus (PMID 29630914)
- [carbetocin results in decreased multicellular organismal response to stress] which results in increased negative regulation of corticosterone secretion, in Plasma (PMID 29630914)
